Data on one enzyme class from the literature (BRENDA)
Natural substrates and products in Tagetes patula: 5-(4-acetoxybut-1-ynyl)-2,2'-bithiophene + H2O -> 5-(4-hydroxy-but-1-ynyl)-2,2'-bithiophene + acetate (enzyme involved in the transformation of an acetylenic compound) [Suetfeld 1982]
Substrates and products in Tagetes patula: 5-(4-acetoxybut-1-ynyl)-2,2'-bithiophene + H2O -> 5-(4-hydroxy-but-1-ynyl)-2,2'-bithiophene + acetate [Suetfeld 1982]; none of various acetate esters as well as other naturally occuring esters like chlorogenic acid or p-coumaroyl-CoA are hydrolysed by the enzyme [Suetfeld 1982]
Activators (+) in Tagetes patula: bovine serum albumin (activity is affected considerably, 5.0 mg/ml prevents substrate polymerization) [Suetfeld 1982]
Inhibitors (-) in Tagetes patula: bovine serum albumin (BSA forms a weak conjugate with the substrate which inhibits the enzyme competitively) [Suetfeld 1982]; ascorbic acid, KCN at 0.001-100 mM, cysteine, glutathione, dithiothreitol, 5,5'-dithiobis(2-nitrobenzoate), 4-chloromercuribenzoate at 0.001-1 mM are no inhibitors [Suetfeld 1982]
KM in Tagetes patula: 0.02 mM for 5-(4-Acetoxybut-1-ynyl)-2,2'-bithiophene (pH 8.0, 30°C) [Suetfeld 1982]
Specific activity in Tagetes patula: 0.0156 µmol/min/mg [Suetfeld 1982]
Source tissue in Tagetes patula: leaf [Suetfeld 1982]
Molecular weight in Tagetes patula: 67000 Da (gel filtration) [Suetfeld 1982]
pH optimum in Tagetes patula: 7.5 [Suetfeld 1982]
Thermal stability in Tagetes patula: 90 °C (preparation heated for 5 min is inactive) [Suetfeld 1982]
Stability in Tagetes patula: after 6 months of repeated thawing and freezing about 50% of the esterase activity disappears [Suetfeld 1982]
Storage in Tagetes patula: -20°C, purified enzyme can be stored for more than 3 months without a marked loss of activity [Suetfeld 1982]
Purification in Tagetes patula: partial [Suetfeld 1982]

Enzyme: EC 3.1.1.54: acetoxybutynylbithiophene deacetylase.
Protein in Tagetes patula: studied in [Suetfeld 1982]

References:
[Suetfeld 1982] Suetfeld, R.; Towers, G.H.N. 5-(4-Acetoxy-1-butynyl)-2,2'-bithiophene:acetate esterase from Tagetes patula (1982), Phytochemistry, 21, 277-279.